Iron (part 2 of 3)
Rattus norvegicus, Comparative Toxicogenomics Database, MeSH D007501

- [Copper co-treated with Diethylnitrosamine co-treated with Iron] results in decreased expression of NFKBIA mRNA (PMID 20302851)
- [Iron co-treated with Diethylnitrosamine] results in decreased expression of NFKBIA mRNA (PMID 20302851)
- PIK3R1 protein affects the reaction [Iron results in increased phosphorylation of NFKBIA protein] (PMID 17172471)
- SB 203580 promotes the reaction [Iron results in increased phosphorylation of NFKBIA protein] (PMID 17172471)
- U 0126 inhibits the reaction [Iron results in increased phosphorylation of NFKBIA protein] (PMID 17172471)
- [Tungsten co-treated with Nickel co-treated with Iron] results in increased expression of NMT2 mRNA (PMID 24619124)
- [Aluminum co-treated with Iron] results in increased expression of NOS2 protein (PMID 16728372)
- [Iron co-treated with Diethylnitrosamine co-treated with Copper] results in decreased expression of NOS2 mRNA (PMID 20302851)
- [Iron co-treated with Diethylnitrosamine] results in decreased expression of NOS2 mRNA (PMID 20302851)
- [Nickel co-treated with Iron co-treated with Tungsten] results in increased expression of NOS2 mRNA (PMID 22198552)
- [teferrol results in increased abundance of Iron] which results in increased expression of NOS2 mRNA (PMID 35307918)
- leonurine promotes the reaction [Iron results in increased expression of NQO1 protein] (PMID 35247364)
- Iron inhibits the reaction [Lead results in decreased expression of OCLN mRNA] (PMID 17234227)
- Iron inhibits the reaction [Lead results in decreased expression of OCLN protein] (PMID 17234227)
- [taxifolin co-treated with [Iron-Dextran Complex results in increased abundance of Iron]] results in increased expression of PCNA protein (PMID 32828744)
- Iron promotes the reaction [Asbestos, Amosite results in increased expression of PDGFA mRNA] (PMID 11306436, 12475806)
- Ergothioneine inhibits the reaction [[Iron-Dextran Complex results in increased abundance of Iron] which results in decreased expression of PIK3CA protein] (PMID 33580994)
- [Iron-Dextran Complex results in increased abundance of Iron] which results in decreased expression of PIK3CA protein (PMID 33580994)
- [Iron-Dextran Complex results in increased abundance of Iron] which results in decreased phosphorylation of PIK3CA protein (PMID 32828744)
- taxifolin inhibits the reaction [[Iron-Dextran Complex results in increased abundance of Iron] which results in decreased phosphorylation of PIK3CA protein] (PMID 32828744)
- PIK3R1 protein affects the reaction [Iron results in increased secretion of TNF protein] (PMID 17172471)
- [Tungsten co-treated with Nickel co-treated with Iron] results in increased expression of POLR3E mRNA (PMID 24619124)
- [Iron co-treated with Ascorbic Acid] results in decreased activity of PON1 protein (PMID 16052486)
- [Iron co-treated with Ascorbic Acid] results in decreased expression of PON1 protein (PMID 16052486)
- [Copper co-treated with Diethylnitrosamine co-treated with Iron] results in increased expression of PTGS2 protein (PMID 20302851)
- leonurine inhibits the reaction [Iron results in increased expression of PTGS2 protein] (PMID 35247364)
- Ergothioneine inhibits the reaction [[Iron-Dextran Complex results in increased abundance of Iron] which affects the localization of RELA protein] (PMID 33580994)
- [Iron-Dextran Complex results in increased abundance of Iron] which affects the localization of RELA protein (PMID 33580994)
- leonurine inhibits the reaction [Iron affects the localization of RELA protein] (PMID 35247364)
- [Doxorubicin results in increased expression of SLC11A2 protein] which results in increased uptake of Iron (PMID 24089420)
- Iron inhibits the reaction [SLC11A2 protein results in increased uptake of Manganese] (PMID 17116743)
- Iron inhibits the reaction [SLC11A2 protein results in increased uptake of manganese chloride] (PMID 17116743)
- Manganese promotes the reaction [SLC11A2 protein results in increased transport of Iron] (PMID 18849539)
- Metals promotes the reaction [SLC11A2 protein results in increased transport of Iron] (PMID 15908475)
- SLC11A2 gene mutant form results in decreased uptake of Iron (PMID 17116712)
- SLC11A2 protein affects the metabolism of Iron (PMID 17194590)
- SLC11A2 protein affects the reaction [Manganese results in increased transport of Iron] (PMID 18849539)
- SLC11A2 protein mutant form results in decreased uptake of Iron (PMID 17116743)
- SLC11A2 protein results in increased transport of Iron (PMID 18849539)
- Cobalt inhibits the reaction [SLC39A8 protein results in increased import of Iron] (PMID 22898811)
- Iron inhibits the reaction [SLC39A8 protein results in increased import of Zinc] (PMID 22898811)
- Iron results in increased expression of and affects the localization of SLC39A8 protein (PMID 22898811)
- Manganese inhibits the reaction [SLC39A8 protein results in increased import of Iron] (PMID 22898811)
- SLC39A8 protein results in increased import of Iron (PMID 22898811)
- Zinc inhibits the reaction [SLC39A8 protein results in increased import of Iron] (PMID 22898811)
- [Iron deficiency co-treated with manganese chloride] results in decreased expression of SLC6A1 mRNA (PMID 18771689)
- [Iron deficiency co-treated with manganese chloride] results in decreased expression of SLC6A1 protein (PMID 18771689)
- [Iron deficiency co-treated with manganese chloride] results in increased expression of SLC6A1 mRNA (PMID 18771689)
- [manganese chloride co-treated with Iron deficiency] results in decreased expression of SLC6A3 protein (PMID 22479410)
- [Zinc co-treated with Iron co-treated with Calcium] inhibits the reaction [lead acetate results in decreased expression of SOD1 protein] (PMID 22534743)
- [Zinc co-treated with Iron co-treated with Calcium] inhibits the reaction [lead acetate results in decreased expression of SOD2 protein] (PMID 22534743)
- SORD protein affects the abundance of Iron (PMID 18549825)
- Copper deficiency results in decreased expression of [Iron binds to TF protein] (PMID 20164366)
- [Iron deficiency co-treated with Manganese] results in increased expression of TF protein (PMID 17060373)
- [Melatonin results in increased expression of TF protein] which affects the abundance of Iron (PMID 18571630)
- [S-Adenosylmethionine results in increased expression of TF protein] which affects the abundance of Iron (PMID 18571630)
- Clofibrate inhibits the reaction [Iron deficiency results in increased expression of TFRC mRNA] (PMID 11969379)
- [Iron co-treated with Diethylnitrosamine co-treated with Copper] results in decreased expression of TFRC mRNA (PMID 20302851)
- [Iron co-treated with Diethylnitrosamine] results in decreased expression of TFRC mRNA (PMID 20302851)
- [Iron co-treated with Diethylnitrosamine] results in decreased expression of TFRC protein (PMID 20302851)
- TFRC protein results in increased uptake of Iron (PMID 17091493)
- Iron promotes the reaction [Asbestos, Amosite results in increased expression of TGFB1 mRNA] (PMID 11306436, 12475806)
- 2-(4-morpholinyl)-8-phenyl-4H-1-benzopyran-4-one inhibits the reaction [Iron results in increased secretion of TNF protein] (PMID 17172471)
- Ergothioneine inhibits the reaction [[Iron-Dextran Complex results in increased abundance of Iron] which results in increased expression of TNF protein] (PMID 33580994)
- [Iron-Dextran Complex results in increased abundance of Iron] which results in increased expression of TNF protein (PMID 32828744, 33580994)
- leonurine inhibits the reaction [Iron results in increased expression of TNF protein] (PMID 35247364)
- lipopolysaccharide A promotes the reaction [Iron results in increased secretion of TNF protein] (PMID 16958088)
- [Nickel co-treated with Iron co-treated with Tungsten] results in increased expression of TNF protein (PMID 22198552)
- taxifolin inhibits the reaction [[Iron-Dextran Complex results in increased abundance of Iron] which results in increased expression of TNF protein] (PMID 32828744)
- TNF protein affects the transport of and results in decreased abundance of Iron (PMID 16566752)
- U 0126 inhibits the reaction [Iron results in increased secretion of TNF protein] (PMID 17172471)
- [Nickel co-treated with Iron co-treated with Tungsten] results in decreased expression of UGT1A6 mRNA (PMID 22198552)
- Iron inhibits the reaction [Ethinyl Estradiol results in increased activity of UROD protein] (PMID 3945969)

Effects on cell and tissue processes:
- [teferrol results in increased abundance of Iron] which results in decreased acid phosphatase activity, in Brain (PMID 35307918)
- Iron deficiency promotes the reaction [manganese chloride results in increased apoptotic process], in Nasal Cavity, Tissues (PMID 23764342)
- Iron results in increased apoptotic process, in Hepatocytes, Cells, Cultured (PMID 20172024)
- [teferrol results in increased abundance of Iron] which results in increased ATP-dependent activity, in Brain (PMID 35307918)
- Iron deficiency promotes the reaction [Norepinephrine results in increased cardiac muscle contraction], in Heart (PMID 11818034)
- Cobalt inhibits the reaction [[tert-Butylhydroperoxide co-treated with Iron] results in increased cell death], in Hepatocytes (PMID 1417959)
- Iron promotes the reaction [tert-Butylhydroperoxide results in increased cell death], in Hepatocytes (PMID 1417959)
- Manganese inhibits the reaction [[tert-Butylhydroperoxide co-treated with Iron] results in increased cell death], in Hepatocytes (PMID 1417959)
- [7,8-Dihydro-7,8-dihydroxybenzo(a)pyrene 9,10-oxide affects cellular iron ion homeostasis] which results in increased abundance of Iron, in Hippocampus, Neurons, Cells, Cultured (PMID 39826883)
- [Acrylamide affects cellular iron ion homeostasis] which results in increased abundance of Iron, in Ganglia, Spinal, Neurons, Cells, Cultured (PMID 36154307)
- [[Acrylamide affects cellular iron ion homeostasis] which results in increased abundance of Iron] which results in increased ferroptosis, in Ganglia, Spinal, Neurons, Cells, Cultured (PMID 36154307)
- ACSL3 protein inhibits the reaction [[7,8-Dihydro-7,8-dihydroxybenzo(a)pyrene 9,10-oxide affects cellular iron ion homeostasis] which results in increased abundance of Iron], in Hippocampus, Neurons, Cells, Cultured (PMID 39826883)
- [amyloid beta-protein (1-42) affects cellular iron ion homeostasis] which results in increased abundance of Iron, in Brain, Synaptosomes (PMID 38108610)
- Anisomycin inhibits the reaction [evodiamine inhibits the reaction [[Bortezomib affects cellular iron ion homeostasis] which results in increased abundance of Iron]], in Ganglia, Spinal, Neurons (PMID 38010754)
- Anisomycin inhibits the reaction [evodiamine inhibits the reaction [[Bortezomib affects cellular iron ion homeostasis] which results in increased abundance of Iron]], in Schwann Cells, Cell Line, Transformed (PMID 38010754)
- Betaine inhibits the reaction [[amyloid beta-protein (1-42) affects cellular iron ion homeostasis] which results in increased abundance of Iron], in Brain, Synaptosomes (PMID 38108610)
- boric acid inhibits the reaction [[amyloid beta-protein (1-42) affects cellular iron ion homeostasis] which results in increased abundance of Iron], in Brain, Synaptosomes (PMID 38108610)
- [Bortezomib affects cellular iron ion homeostasis] which results in increased abundance of Iron, in Ganglia, Spinal, Neurons (PMID 38010754)
- [Bortezomib affects cellular iron ion homeostasis] which results in increased abundance of Iron, in Schwann Cells, Cell Line, Transformed (PMID 38010754)
- [Cadmium affects cellular iron ion homeostasis] which results in decreased abundance of Iron, in Kidney Tubules, Proximal, Cells, Cultured (PMID 38255838)
- [Cadmium affects cellular iron ion homeostasis] which results in increased abundance of Iron, in Kidney, Cell Line, Transformed (PMID 39025289)
- [[Cadmium Chloride results in increased abundance of Cadmium] which affects cellular iron ion homeostasis] which results in increased abundance of Iron, in Erythrocytes (PMID 26089033)
- Deferoxamine inhibits the reaction [[Cadmium affects cellular iron ion homeostasis] which results in increased abundance of Iron], in Kidney, Cell Line, Transformed (PMID 39025289)
- Deferoxamine inhibits the reaction [[[lead acetate results in increased abundance of Lead] which affects cellular iron ion homeostasis] which results in increased abundance of Iron], in Cochlea, Spiral Ganglion, Neurons, Cells, Cultured (PMID 39276841)
- evodiamine inhibits the reaction [[Bortezomib affects cellular iron ion homeostasis] which results in increased abundance of Iron], in Ganglia, Spinal, Neurons (PMID 38010754)
- evodiamine inhibits the reaction [[Bortezomib affects cellular iron ion homeostasis] which results in increased abundance of Iron], in Schwann Cells, Cell Line, Transformed (PMID 38010754)
- ferrostatin-1 inhibits the reaction [[7,8-Dihydro-7,8-dihydroxybenzo(a)pyrene 9,10-oxide affects cellular iron ion homeostasis] which results in increased abundance of Iron], in Hippocampus, Neurons, Cells, Cultured (PMID 39826883)
- ferrostatin-1 inhibits the reaction [[Acrylamide affects cellular iron ion homeostasis] which results in increased abundance of Iron], in Ganglia, Spinal, Neurons, Cells, Cultured (PMID 36154307)
- ferrostatin-1 inhibits the reaction [[Cadmium affects cellular iron ion homeostasis] which results in increased abundance of Iron], in Kidney, Cell Line, Transformed (PMID 39025289)
- ferrostatin-1 inhibits the reaction [[Fluorouracil affects cellular iron ion homeostasis] which results in increased abundance of Iron], in Myoblasts, Cell Line (PMID 35101590)
- ferrostatin-1 inhibits the reaction [[[lead acetate results in increased abundance of Lead] which affects cellular iron ion homeostasis] which results in increased abundance of Iron], in Cochlea, Spiral Ganglion, Neurons, Cells, Cultured (PMID 39276841)
- ferrostatin-1 inhibits the reaction [[Matrines affects cellular iron ion homeostasis] which results in increased abundance of Iron], in Heart, Cells, Cultured (PMID 38723914)
- [Fluorouracil affects cellular iron ion homeostasis] which results in increased abundance of Iron, in Myoblasts, Cell Line (PMID 35101590)
- [Glucose affects cellular iron ion homeostasis] which results in increased abundance of Iron, in Mesangial Cells, Cell Line (PMID 38483099)
- Grape Seed Proanthocyanidins inhibits the reaction [[[Cadmium Chloride results in increased abundance of Cadmium] which affects cellular iron ion homeostasis] which results in increased abundance of Iron], in Erythrocytes (PMID 26089033)
- [[lead acetate results in increased abundance of Lead] which affects cellular iron ion homeostasis] which results in increased abundance of Iron, in Cochlea, Spiral Ganglion, Neurons, Cells, Cultured (PMID 39276841)
- [Matrines affects cellular iron ion homeostasis] which results in increased abundance of Iron, in Heart, Cells, Cultured (PMID 38723914)
- MitoTEMPO inhibits the reaction [[Cadmium affects cellular iron ion homeostasis] which results in increased abundance of Iron], in Kidney, Cell Line, Transformed (PMID 39025289)
- RSL3 compound promotes the reaction [[Matrines affects cellular iron ion homeostasis] which results in increased abundance of Iron], in Heart, Cells, Cultured (PMID 38723914)
- zinc protoporphyrin inhibits the reaction [[Cadmium affects cellular iron ion homeostasis] which results in increased abundance of Iron], in Kidney, Cell Line, Transformed (PMID 39025289)
- [Iron co-treated with Asbestos, Crocidolite] results in increased cellular response to DNA damage stimulus, in Pleura, Epithelium, Cells, Cultured (PMID 9111221)
- [[Iron co-treated with Asbestos, Crocidolite] results in increased cellular response to DNA damage stimulus] which results in increased abundance of 8-Hydroxy-2'-Deoxyguanosine, in Pleura, Epithelium, Cells, Cultured (PMID 9111221)
- [Iron co-treated with Asbestos, Crocidolite] affects deoxyguanosine metabolic process, in Pleura, Epithelium, Cells, Cultured (PMID 9111221)
- [[Iron co-treated with Asbestos, Crocidolite] affects deoxyguanosine metabolic process] which results in increased abundance of 8-Hydroxy-2'-Deoxyguanosine, in Pleura, Epithelium, Cells, Cultured (PMID 9111221)
- Iron results in increased detection of oxidative stress, in Liver (PMID 35247364)
- [Iron results in increased detection of oxidative stress] which results in increased abundance of 8-Hydroxy-2'-Deoxyguanosine, in Liver (PMID 35247364)
- [Iron results in increased detection of oxidative stress] which results in increased abundance of Lipid Peroxides, in Liver (PMID 35247364)
- [Iron results in increased detection of oxidative stress] which results in increased abundance of Malondialdehyde, in Liver (PMID 35247364)
- leonurine inhibits the reaction [[Iron results in increased detection of oxidative stress] which results in increased abundance of 8-Hydroxy-2'-Deoxyguanosine], in Liver (PMID 35247364)
- leonurine inhibits the reaction [[Iron results in increased detection of oxidative stress] which results in increased abundance of Lipid Peroxides], in Liver (PMID 35247364)
- leonurine inhibits the reaction [[Iron results in increased detection of oxidative stress] which results in increased abundance of Malondialdehyde], in Liver (PMID 35247364)
- [ferrocene results in increased abundance of Iron] which results in increased DNA catabolic process, endonucleolytic, in Serum (PMID 20100038)
- [[ferrocene results in increased abundance of Iron] which results in increased DNA catabolic process, endonucleolytic] which results in increased abundance of 8-Hydroxy-2'-Deoxyguanosine, in Serum (PMID 20100038)
- Iron deficiency promotes the reaction [Amphetamine results in increased dopamine secretion], in Corpus Striatum (PMID 22479410)
- manganese chloride promotes the reaction [Iron deficiency promotes the reaction [Amphetamine results in increased dopamine secretion]], in Corpus Striatum (PMID 22479410)
- [Zinc co-treated with Iron co-treated with Calcium] inhibits the reaction [lead acetate affects erythrocyte homeostasis], in Blood (PMID 22534743)
- Iron results in increased ferroptosis, in Liver (PMID 35247364)
- leonurine inhibits the reaction [Iron results in increased ferroptosis], in Liver (PMID 35247364)
- Ergothioneine inhibits the reaction [[[Iron-Dextran Complex results in increased abundance of Iron] which affects glutathione metabolic process] which results in decreased abundance of Glutathione], in Liver (PMID 33580994)
- [ferrocene results in increased abundance of Iron] which affects glutathione metabolic process, in Serum (PMID 20100038)
- [[ferrocene results in increased abundance of Iron] which affects glutathione metabolic process] which results in increased abundance of Glutathione, in Serum (PMID 20100038)
- Iron affects glutathione metabolic process, in Liver (PMID 20020847, 35247364)
- [Iron affects glutathione metabolic process] which results in decreased abundance of Glutathione, in Liver (PMID 20020847, 35247364)
- [Iron-Dextran Complex results in increased abundance of Iron] which affects glutathione metabolic process, in Liver (PMID 33580994)
- [[Iron-Dextran Complex results in increased abundance of Iron] which affects glutathione metabolic process] which results in decreased abundance of Glutathione, in Liver (PMID 33580994)
- leonurine inhibits the reaction [[Iron affects glutathione metabolic process] which results in decreased abundance of Glutathione], in Liver (PMID 35247364)
- [teferrol results in increased abundance of Iron] which affects glutathione metabolic process, in Brain (PMID 35307918)
- [[teferrol results in increased abundance of Iron] which affects glutathione metabolic process] which results in decreased abundance of Glutathione, in Brain (PMID 35307918)
- Ergothioneine inhibits the reaction [[Iron-Dextran Complex results in increased abundance of Iron] which results in decreased glutathione peroxidase activity], in Liver (PMID 33580994)
- Iron affects glutathione peroxidase activity, in Liver (PMID 24388910)
- [Iron-Dextran Complex results in increased abundance of Iron] which results in decreased glutathione peroxidase activity, in Liver (PMID 33580994)
- Iron results in decreased glutathione peroxidase activity, in Liver (PMID 35247364)
- leonurine inhibits the reaction [Iron results in decreased glutathione peroxidase activity], in Liver (PMID 35247364)
- Iron affects glutathione transferase activity, in Liver (PMID 24388910)
- [Zinc co-treated with Iron co-treated with Calcium] inhibits the reaction [lead acetate affects hemoglobin metabolic process], in Blood (PMID 22534743)
- [tributyltin affects import into cell] which results in increased uptake of Iron, in Testis (PMID 28707438)
- [Atrazine affects iron ion homeostasis] which results in increased abundance of Iron, in Mesencephalon (PMID 34030342)
- bergenin inhibits the reaction [[Iron-Dextran Complex affects iron ion homeostasis] which results in increased abundance of Iron], in Liver (PMID 36207002)
- bisphenol A diglycidyl ether inhibits the reaction [stevioside inhibits the reaction [[Glycerol affects iron ion homeostasis] which results in increased export of Iron]], in Serum (PMID 32737941)
- [Cadmium affects iron ion homeostasis] which results in decreased abundance of Iron, in Kidney (PMID 38255838)
- [Cadmium affects iron ion homeostasis] which results in decreased abundance of Iron, in Serum (PMID 38255838)
- [Cadmium affects iron ion homeostasis] which results in decreased abundance of Iron, in Urine (PMID 38255838)
- [[Cadmium Chloride results in increased abundance of Cadmium] which affects iron ion homeostasis] which results in increased abundance of Iron, in PC12 Cells (PMID 34558789)
- [Dibutyl Phthalate affects iron ion homeostasis] which results in decreased abundance of Iron, in Blood (PMID 39631539)
- [Doxorubicin affects iron ion homeostasis] which results in increased abundance of Iron, in Heart, Cell Line (PMID 36195186)
- [Doxorubicin affects iron ion homeostasis] which results in increased abundance of Iron, in Myocardium, Cell Line (PMID 37030624)
- [Glycerol affects iron ion homeostasis] which results in increased export of Iron, in Serum (PMID 32737941)
- [Iron-Dextran Complex affects iron ion homeostasis] which results in increased abundance of Iron, in Liver (PMID 36207002)
- [[Isoniazid co-treated with Rifampin co-treated with Pyrazinamide co-treated with Ethambutol] affects iron ion homeostasis] which results in increased abundance of Iron, in Liver (PMID 36878459)
